Pathway figure: Technological toolbox for spatial immunometabolism
Paper: Spatial Immunometabolism: Integrating Technologies to Decode Cellular Metabolism in Tissues. Felix J. Hartmann, et al. Eur J Immunol. 2025 Nov 14;55(11). PMC12617045, F2

Caption: Technological toolbox for spatial immunometabolism. MALDI and DESI mass spectrometry imaging (MSI) ionize analytes directly from tissue sections for subsequent mass spectrometric analysis. These approaches generate untargeted maps of metabolites and lipids at near‐single‐cell resolution, enabling the identification of metabolic gradients and nutrient niches across tissue architecture. In contrast, SIMS employs a focused primary ion beam to sputter molecular fragments from the tissue surface. With its submicron resolution and sensitivity for small metabolites and lipids, SIMS is particularly powerful for subcellular analyses. Vibrational microscopy, exemplified by Raman spectroscopy (RS), exploits the interaction of incident photons with molecular vibrations to produce characteristic spectral fingerprints. RS enables label‐free visualization of metabolic processes such as lipid turnover and glucose uptake in live or fixed samples. Antibody‐based spatial proteomics (SP) platforms use tagged antibodies to detect proteins or posttranslational modifications in situ, with readouts obtained via fluorescent tags (e.g., Codex) or metal isotopes (e.g., IMC, MIBI). These methods complement MSI by identifying cell types, profiling metabolic enzymes and transporters, and linking immune function to local metabolism. Spatial transcriptomics (ST) captures mRNA molecules either through spatially barcoded arrays followed by sequencing (e.g., Visium) or by in situ hybridization with complementary probes (e.g., Xenium). Coupled with computational tools, ST enables inference of metabolic pathway activity and cellular states. Integrating these complementary technologies provides a powerful means to connect metabolic environments with cellular remodeling, illuminating how metabolic heterogeneity and cell–cell crosstalk regulate immune function in situ
